ModelSEED biochemistry: compounds

3-hydroxyicosanoyl-CoA (cpd40305): formula C41H70N7O18P3S, charge -4; SMILES CCCCCCCCCCCCCCCCCC(O)CC(=O)SCCNC(=O)CCNC(=O)[C@H](O)C(C)(C)COP(=O)([O-])OP(=O)([O-])OC[C@H]1O[C@@H](n2cnc3c(N)ncnc32)[C@H](O)[C@@H]1OP(=O)([O-])[O-]; InChIKey KNSVYMFEJLUJST-MJMSVFGZSA-J; synonyms 3'-phosphonatoadenosine 5'-{3-[(3R)-3-hydroxy-4-{[3-({2-[(3-hydroxyicosanoyl)sulfanyl]ethyl}amino)-3-oxopropyl]amino}-2,2-dimethyl-4-oxobutyl] diphosphate}; 3-hydroxyeicosanoyl-CoA(4-); 3-hydroxyeicosanoyl-coenzyme A(4-); 3-hydroxyicosanoyl-coenzyme A(4-); ChEBI 71455; reaction: NADP + 3-hydroxyicosanoyl-CoA <=> NADPH + H+ + 3-oxo-arachidoyl-CoA (rxn50376)
3-hydroxydocosanoyl-CoA (cpd40306): formula C43H74N7O18P3S, charge -4; SMILES CCCCCCCCCCCCCCCCCCCC(O)CC(=O)SCCNC(=O)CCNC(=O)[C@H](O)C(C)(C)COP(=O)([O-])OP(=O)([O-])OC[C@H]1O[C@@H](n2cnc3c(N)ncnc32)[C@H](O)[C@@H]1OP(=O)([O-])[O-]; InChIKey VNJQSRVXTRJVAZ-NGZXMKLGSA-J; synonyms 3'-phosphonatoadenosine 5'-{3-[(3R)-3-hydroxy-4-{[3-({2-[(3-hydroxydocosanoyl)sulfanyl]ethyl}amino)-3-oxopropyl]amino}-2,2-dimethyl-4-oxobutyl] diphosphate}; 3-hydroxydocosanoyl-coenzyme A(4-); ChEBI 71456; reaction: NADP + 3-hydroxydocosanoyl-CoA <=> NADPH + H+ + 3-oxo-behenoyl-CoA (rxn50377)
isoheptadecanoyl-coA (cpd40308): formula C38H64N7O17P3S, charge -4; SMILES CC(C)CCCCCCCCCCCCCC(=O)SCCNC(=O)CCNC(=O)[C@H](O)C(C)(C)COP(=O)([O-])OP(=O)([O-])OC[C@H]1O[C@@H](n2cnc3c(N)ncnc32)[C@H](O)[C@@H]1OP(=O)([O-])[O-]; InChIKey AZUNRVWJJVHLJB-DUPKZGIXSA-J; synonyms 15-methylhexadecanoyl-CoA(4-); 15-methylhexadecanoyl-coenzyme A(4-); 3'-phosphonatoadenosine 5'-{3-[(3R)-3-hydroxy-4-{[3-({2-[(15-methylhexadecanoyl)sulfanyl]ethyl}amino)-3-oxopropyl]amino}-2,2-dimethyl-4-oxobutyl] diphosphate}; isoheptadecanoyl-coenzyme A(4-); ChEBI 71461; reaction: NADPH + H+ + (2E)-15-methylhexadecenoyl-CoA => NADP + isoheptadecanoyl-coA (rxn50381)
N-(9Z-hexadecenoyl) ethanolamine (cpd40310): formula C18H35NO2, charge 0; SMILES CCCCCC/C=C\CCCCCCCC(=O)NCCO; InChIKey WFRLANWAASSSFV-FPLPWBNLSA-N; synonyms (9Z)-N-(2-hydroxyethyl)hexadec-9-enamide; (Z)-hexadec-9-enoyl ethanolamide; N-(2-hydroxyethyl)palmitoleylamide; N-(9Z-hexadecenoyl)-ethanolamine; POEA; Palmitoleoyl-EA; ChEBI 71465; reaction: H2O + N-(9Z-hexadecenoyl) ethanolamine <=> Aminoethanol + Palmitoleic acid (rxn50406)
(5Z,8Z,11Z,14Z,17Z-eicosapentaenoyl) ethanolamine (cpd40311): formula C22H35NO2, charge 0; SMILES CC/C=C\C/C=C\C/C=C\C/C=C\C/C=C\CCCC(=O)NCCO; InChIKey OVKKNJPJQKTXIT-JLNKQSITSA-N; synonyms (5Z,8Z,11Z,14Z,17Z)-eicosapentaenoyl ethanolamide; (5Z,8Z,11Z,14Z17Z)-N-(2-hydroxyethyl)icosa-5,8,11,14,17-pentaenamide; Anandamide (20:5, n-3); EPEA; N-(5Z,8Z,11Z,14Z,17Z-eicosapentaenoyl)ethanolamine; N-cis-5,8, 11,14,17-eicosapentaenoylethanolamine; all-cis-eicosa-5,8,11,14,17-pentaenoyl ethanolamide; all-cis-icosa-5,8,11,14,17-pentaenoyl ethanolamide; ChEBI 71467; reaction: H2O + (5Z,8Z,11Z,14Z,17Z-eicosapentaenoyl) ethanolamine <=> Aminoethanol + Eicosapentaenoic acid (rxn50402)
an anthocyanidin 3-O-[6-O-(4-hydroxycinnamoyl)-beta-D--glucoside] (cpd40313): formula C30H24O12R2, charge 0; SMILES *c1cc(-c2[o+]c3cc(O)cc([O-])c3cc2O[C@@H]2O[C@H](COC(=O)C=Cc3ccc(O)cc3)[C@@H](O)[C@H](O)[C@H]2O)cc(*)c1O; synonyms an anthocyanidin 3-O-[6-O-(4-hydroxycinnamoyl)-beta-D-glucoside]; ChEBI 71505; reaction: 4-Coumaroyl-CoA + an anthocyanidin 3-O-beta-D-glucoside <=> CoA + an anthocyanidin 3-O-[6-O-(4-hydroxycinnamoyl)-beta-D--glucoside] (rxn50387)
cyanidin 3-O-[beta-D-xylosyl-(1->2)-beta-D-galactoside] (cpd40314): formula C26H28O15, charge 0; SMILES [O-]c1cc(O)cc2[o+]c(-c3ccc(O)c(O)c3)c(O[C@@H]3O[C@H](CO)[C@H](O)[C@H](O)[C@H]3O[C@@H]3OC[C@@H](O)[C@H](O)[C@H]3O)cc12; InChIKey ZPPQIOUITZSYAO-MNOAYJSQSA-N; synonyms 2-(3,4-dihydroxyphenyl)-3-{[2-O-(beta-D-xylopyranosyl)-beta-D-galactopyranosyl]oxy}chromenium-5,7-diolate; ChEBI 71516; reaction: UDP-xylose + Cyanidin 3-O-galactoside <=> UDP + H+ + cyanidin 3-O-[beta-D-xylosyl-(1->2)-beta-D-galactoside] (rxn50391)
an anthocyanidin 3-O-[2-O-(4-coumaroyl)-alpha-L-rhamnosyl-(1->6)-beta-D-glucoside] (cpd40315): formula C36H34O16R2, charge 0; SMILES *c1cc(-c2[o+]c3cc(O)cc([O-])c3cc2O[C@@H]2O[C@H](CO[C@@H]3O[C@@H](C)[C@H](OC(=O)C=Cc4ccc(O)cc4)[C@@H](O)[C@H]3O)[C@@H](O)[C@H](O)[C@H]2O)cc(*)c1O; synonyms anthocyanidin 3-O-[2-O-(4-coumaroyl)-alpha-L-rhamnosyl-(1->6)-beta-D-glucoside] betaines; ChEBI 71519; reaction: UDP-glucose + an anthocyanidin 3-O-[2-O-(4-coumaroyl)-alpha-L-rhamnosyl-(1->6)-beta-D-glucoside] <=> UDP + H+ + an anthocyanidin 3-O-[2-O-(4-coumaroyl)-alpha-L-rhamnosyl-(1->6)-beta-D-glucoside] 5-O-beta-D-glucoside (rxn50411)
N-retinylidene-N-retinylethanolamine (cpd40319): formula C42H58NO, charge 1; SMILES CC1=C(/C=C/C(C)=C/C=C/C(C)=C/c2cc(/C=C/C=C(C)/C=C/C3=C(C)CCCC3(C)C)cc[n+]2CCO)C(C)(C)CCC1; InChIKey WPWFMRDPTDEJJA-FAXVYDRBSA-N; synonyms 2-[(1E,3E,5E,7E)-2,6-dimethyl-8-(2,6,6-trimethylcyclohex-1-en-1-yl)octa-1,3,5,7-tetraen-1-yl]-1-(2-hydroxyethyl)-4-[(1E,3E,5E)-4-methyl-6-(2,6,6-trimethylcyclohex-1-en-1-yl)hexa-1,3,5-trien-1-yl]pyridinium; A2E; di-retinoid-pyridinium-ethanolamine; ChEBI 71980; reaction: H+ + a 1,2-diacyl-sn-glycero-3-phosphate + N-retinylidene-N-retinylethanolamine <=> H2O + N-retinylidene-N-retinylphosphatidylethanolamine (rxn53098)
N-(octacosanoyl)-sphinganine (cpd40323): formula C46H93NO3, charge 0; SMILES CCCCCCCCCCCCCCCCCCCCCCCCCCCC(=O)N[C@@H](CO)[C@H](O)CCCCCCCCCCCCCCC; InChIKey LTRSBAYPGMPMNS-YWPUXERESA-N; synonyms Cer(d18:0/28:0); DHC-A 18:0/28:0; N-[(2S,3R)-1,3-dihydroxyoctadecan-2-yl]octacosanamide; N-octacosanoyldihydrosphingosine; ChEBI 72019; reaction: Sphinganine + octacosanoyl-CoA <=> CoA + H+ + N-(octacosanoyl)-sphinganine (rxn50534)
mannosylinositol phosphorylphytoceramide (cpd40324): formula C31H58NO17PR, charge -1; SMILES *C(=O)N[C@@H](COP(=O)([O-])O[C@@H]1[C@H](O)[C@H](O)[C@@H](O)[C@H](O)[C@H]1OC1O[C@H](CO)[C@@H](O)[C@H](O)[C@@H]1O)[C@H](O)[C@H](O)CCCCCCCCCCCCCC; synonyms (2S,3S,4R)-2-acylamino-3,4-dihydroxyoctadecyl (1R,2R,3R,4R,5S,6R)-2,3,4,5-tetrahydroxy-6-(D-mannopyranosyloxy)cyclohexyl phosphate; ChEBI 72582; reaction: GDP-mannose + an N-acyl-(4R)-4-hydroxysphinganine-1-phosphoinositol <=> GDP + H+ + mannosylinositol phosphorylphytoceramide (rxn50414)
1-tetradecanoyl-2-hexadecanoyl-sn-glycero-3-phospho-(1'-sn-glycerol) (cpd40327): formula C36H70O10P, charge -1; SMILES CCCCCCCCCCCCCCCC(=O)O[C@H](COC(=O)CCCCCCCCCCCCC)COP(=O)([O-])OC[C@@H](O)CO; InChIKey ZAXBYLHGBBMAAY-SZAHLOSFSA-M; synonyms (2S)-2,3-dihydroxypropyl (2R)-2-(hexadecanoyloxy)-3-(tetradecanoyloxy)propyl phosphate; 1-myristoyl-2-palmitoyl-sn-glycero-3-phospho-(1'-sn-glycerol)(1-); PG(14:0/16:0); ChEBI 72830; reaction: Palmitoyl-CoA + 1-acyl-sn-glycero-3-phosphoglycerol (n-C14:0) <=> CoA + 1-tetradecanoyl-2-hexadecanoyl-sn-glycero-3-phospho-(1'-sn-glycerol) (rxn50430)
1-hexadecanoyl-2-(5Z,8Z,11Z,14Z-eicosatetraenoyl)-sn-glycero-3-phospho-D-myo-inositol (cpd40328): formula C45H78O13P, charge -1; SMILES CCCCC/C=C\C/C=C\C/C=C\C/C=C\CCCC(=O)O[C@H](COC(=O)CCCCCCCCCCCCCCC)COP(=O)([O-])O[C@@H]1[C@H](O)[C@H](O)[C@@H](O)[C@H](O)[C@H]1O; InChIKey KIQYUSYSJTUGFZ-LSLODQAYSA-M; synonyms (2R)-3-(hexadecanoyloxy)-2-[(5Z,8Z,11Z,14Z)-icosa-5,8,11,14-tetraenoyloxy]propyl (1S,2R,3R,4S,5S,6R)-2,3,4,5,6-pentahydroxycyclohexyl phosphate; 1-hexadecanoyl-2-(5Z,8Z,11Z,14Z-eicosatetraenoyl)-sn-glycero-3-phospho-D-myo-inositol(1-); 1-hexadecanoyl-2-arachidonoyl-sn-glycero-3-phospho-D-myo-inositol(1-); 1-palmitoyl-2-arachidonoyl-GPI; 1-palmitoyl-2-arachidonoyl-GPI (16:0/20:4); 2-arachidonoyl-1-hexadecanoyl-sn-glycero-3-phospho-D-myo-inositol(1-); GPI(16:0/20:4); PI(16:0/20:4(5Z,8Z,11Z,14Z)); ChEBI 72834; reaction: Arachidonyl-CoA + 1-16:0-2-lysophosphatidylinositol <=> CoA + 1-hexadecanoyl-2-(5Z,8Z,11Z,14Z-eicosatetraenoyl)-sn-glycero-3-phospho-D-myo-inositol (rxn50433)
1-hexadecanoyl-2-octadecanoyl-sn-glycero-3-phospho-(1D-myo-inositol) (cpd40330): formula C43H82O13P, charge -1; SMILES CCCCCCCCCCCCCCCCCC(=O)O[C@H](COC(=O)CCCCCCCCCCCCCCC)COP(=O)([O-])O[C@@H]1[C@H](O)[C@H](O)[C@@H](O)[C@H](O)[C@H]1O; InChIKey NEXFZIYXCPIHEF-BHIZUYRXSA-M; synonyms (2R)-3-(hexadecanoyloxy)-2-(octadecanoyloxy)propyl (1S,2R,3R,4S,5S,6R)-2,3,4,5,6-pentahydroxycyclohexyl phosphate; 1-palmitoyl-2-stearoyl-sn-glycero-3-phospho-D-myo-inositol(1-); PI(16:0/18:0); ChEBI 72836; reaction: strcoa + 1-16:0-2-lysophosphatidylinositol <=> CoA + 1-hexadecanoyl-2-octadecanoyl-sn-glycero-3-phospho-(1D-myo-inositol) (rxn50435)
1-hexadecanoyl-2-octadecanoyl-sn-glycero-3-phospho-(1'-sn-glycerol) (cpd40331): formula C40H78O10P, charge -1; SMILES CCCCCCCCCCCCCCCCCC(=O)O[C@H](COC(=O)CCCCCCCCCCCCCCC)COP(=O)([O-])OC[C@@H](O)CO; InChIKey KBPVYRBBONZJHF-QPPIDDCLSA-M; synonyms (2S)-2,3-dihydroxypropyl (2R)-3-(hexadecanoyloxy)-2-(octadecanoyloxy)propyl phosphate; 1-palmitoyl-2-stearoyl-sn-glycero-3-phospho-(1'-sn-glycerol)(1-); PG(16:0/18:0); ChEBI 72839; reaction: strcoa + 1-acyl-sn-glycero-3-phosphoglycerol (n-C16:0) <=> CoA + 1-hexadecanoyl-2-octadecanoyl-sn-glycero-3-phospho-(1'-sn-glycerol) (rxn50438)
1-hexadecanoyl-2-octadecanoyl-sn-glycero-3-phosphate (cpd40334): formula C37H71O8P, charge -2; SMILES CCCCCCCCCCCCCCCCCC(=O)O[C@H](COC(=O)CCCCCCCCCCCCCCC)COP(=O)([O-])[O-]; InChIKey GASPGIDKILJBMM-PGUFJCEWSA-L; synonyms (2R)-3-(hexadecanoyloxy)-2-(octadecanoyloxy)propyl phosphate; (2R)-3-(palmitoyloxy)-2-(stearoyloxy)propyl phosphate; 1-palmitoyl-2-stearoyl-sn-glycero-3-phosphate(2-); PA(16:0/18:0); ChEBI 72857; reaction: strcoa + 1-Palmitoylglycerol 3-phosphate <=> CoA + 1-hexadecanoyl-2-octadecanoyl-sn-glycero-3-phosphate (rxn50441)
3''-deamino-3''-hydroxykanamycin X (cpd40336): formula C18H36N2O13, charge 2; SMILES [NH3+][C@@H]1C[C@H]([NH3+])[C@@H](O[C@H]2O[C@H](CO)[C@@H](O)[C@H](O)[C@H]2O)[C@H](O)[C@H]1O[C@H]1O[C@H](CO)[C@@H](O)[C@H](O)[C@H]1O; InChIKey LSQKHXZMWRRDRU-GUKOCFKPSA-P; synonyms (1R,3S,4R,6S)-4,6-bis(alpha-D-glucopyranosyloxy)-5-hydroxycyclohexane-1,3-diaminium; ChEBI 72946; reaction: UDP-glucose + 2'-deamino-2'-hydroxyparomamine <=> UDP + H+ + 3''-deamino-3''-hydroxykanamycin X (rxn50444)
1-hexadecanoyl-2-octadecanoyl-sn-glycero-3-phosphoethanolamine (cpd40345): formula C39H78NO8P, charge 0; SMILES CCCCCCCCCCCCCCCCCC(=O)O[C@H](COC(=O)CCCCCCCCCCCCCCC)COP(=O)([O-])OCC[NH3+]; InChIKey RPJZYOHZALDGKI-DIPNUNPCSA-N; synonyms 1-palmitoyl-2-stearoyl-sn-glycero-3-phosphoethanolamine zwitterion; 2-ammonioethyl (2R)-3-(palmitoyloxy)-2-(stearoyloxy)propyl phosphate; 2-azaniumylethyl (2R)-3-(hexadecanoyloxy)-2-(octadecanoyloxy)propyl phosphate; PE(16:0/18:0); ChEBI 73006; reaction: strcoa + 1-16:0-lysoPE <=> CoA + 1-hexadecanoyl-2-octadecanoyl-sn-glycero-3-phosphoethanolamine (rxn50456)
a 2,4-dihydroxypteridine (cpd40348): formula C6HN4O2R2, charge -1; SMILES *c1nc2[n-]c(=O)[nH]c(=O)c2nc1*; ChEBI 73186; reaction: H2O + H+ + Pterin <=> NH3 + a 2,4-dihydroxypteridine (rxn50461)
17alpha-(N-acetyl-alpha-D-glucosaminyl)estradiol 3-glucosiduronate (cpd40349): formula C32H44NO13, charge -1; SMILES CC(=O)N[C@H]1[C@@H](O[C@@H]2CC[C@H]3[C@@H]4CCc5cc(O[C@@H]6O[C@H](C(=O)[O-])[C@@H](O)[C@H](O)[C@H]6O)ccc5[C@H]4CC[C@]23C)O[C@H](CO)[C@@H](O)[C@@H]1O; InChIKey BHYDXVJSMVVTCR-JHZMAZKOSA-M; synonyms (17alpha)-17-[(2-acetamido-2-deoxy-alpha-D-glucopyranosyl)oxy]estra-1,3,5(10)-trien-3-yl beta-D-glucopyranosiduronate; ChEBI 73194; reaction: UDP-N-acetylglucosamine + 17alpha-estradiol 3-O-(beta-D-glucuronate) <=> UDP + H+ + 17alpha-(N-acetyl-alpha-D-glucosaminyl)estradiol 3-glucosiduronate (rxn48887)